Reaction: 2-Acyl-sn-glycero-3-phosphocholine (MNXM1108085) + Cholesteryl-1-pyrenebutyrate (MNXM167427) = 1,2-bis-(1-Pyrenebutanoyl)-sn-glycero-3-phosphocholine (MNXM165407) + Cholesterol (MNXM726123)
Not balanced or not checked.
Compounds:
- 2-Acyl-sn-glycero-3-phosphocholine (MNXM1108085; sabiorkM:7170), C9H20NO7P*, charge 1, SMILES [*]C(=O)OC(CO)COP(=O)(O)OCC[N+](C)(C)C
- Cholesteryl-1-pyrenebutyrate (MNXM167427; sabiorkM:29818)
- 1,2-bis-(1-Pyrenebutanoyl)-sn-glycero-3-phosphocholine (MNXM165407; sabiorkM:29819)
- Cholesterol (MNXM726123; sabiorkM:1964), C27H46O, charge 0, SMILES CC(C)CCC[C@@H](C)[C@H]1CC[C@H]2[C@@H]3CC=C4C[C@@H](O)CC[C@]4(C)[C@H]3CC[C@]12C

The same reaction in each source database:
- SABIO-RK: Cholesterol + 1,2-bis-(1-Pyrenebutanoyl)-sn-glycero-3-phosphocholine = 2-Acyl-sn-glycero-3-phosphocholine + Cholesteryl-1-pyrenebutyrate

Names: phosphatidylcholine--sterol O-acyltransferase
EC numbers: 2.3.1.43 (phosphatidylcholine--sterol O-acyltransferase); 3.1.4
Source identifiers: SABIO-RK 14077
MetaNetX MNXR132605
